DHA Biosynthesis from alpha-linolenic acid
==========================================

LIPID MAPS lipid pathway, Mus musculus gene symbols.

Start: α-Linolenic acid [9Z,12Z,15Z-octadecatrienoic acid] (C18H30O2), LMFA01030152
1. α-Linolenic acid => DHA [4Z,7Z,10Z,13Z,16Z,19Z-docosahexaenoic acid] (C22H32O2), LMFA01030185; enzyme: Acot1, Acot2